EC 3.2.1.163: 1,6-alpha-D-mannosidase

Class: Hydrolases (EC 3.-.-.-) > Glycosylases (EC 3.2.-.-) > Glycosidases, i.e. enzymes hydrolyzing O- and S-glycosyl compounds (EC 3.2.1.-)
Reaction catalysed:
- Hydrolysis of the 1,6-linked alpha-D-mannose residues in alpha-D-Manp-(1->6)-D-Manp
Comments:
- Specific for (1->6)-linked mannobiose and has no activity toward any other linkages, or toward p-nitrophenyl-alpha-D-mannopyranoside or mannan from Saccharomyces cerevisiae (baker's yeast).
- It is strongly inhibited by Mn(2+) but does not require Ca(2+) or any other metal cofactor for activity.
